Peptidase T (gene PEPT, UniProt Q1J7C3, HMDBP14575); also called Aminotripeptidase, Tripeptide aminopeptidase, Tripeptidase

Organism: Streptococcus pyogenes MGAS10750
EC: 3.4.11.4
Specific function: Cleaves the N-terminal amino acid of tripeptides.
Domains: Peptidase_M20 (PF01546), M20_dimer (PF07687)

Associated metabolites
Tripeptide

Gene Ontology
Biological process: peptide catabolic process
Cellular component: cytoplasm
Molecular function: zinc ion binding; metallopeptidase activity; tripeptide aminopeptidase activity

References
PMID 16636287